Lactose in an organism that the file does not name
Subsystem of OptFlux repository model iBif452, a genome-scale metabolic model of an organism that the file does not name. It holds 2 reactions and 4 genes.

- H+ [extraorganism] + Lactose_C12H22O11 [extraorganism] <=> H+ [cytosol] + Lactose_C12H22O11 [cytosol]. Lactose transport via proton symport (periplasm), encoded by BIFADO_02282.
- H2O_H2O + Lactose_C12H22O11 => D-Glucose_C6H12O6 + D-Galactose_C6H12O6 in the cytosol. b-galactosidase (EC 3.2.1.108, 3.2.1.23), encoded by BIFADO_01445 and BIFADO_01493 and BIFADO_01567.

Genes: BIFADO_02282, BIFADO_01445, BIFADO_01493, BIFADO_01567